Kinetic measurements of one enzymatic reaction
Solanum lycopersicum: gamma-glutamyltransferase (EC 2.3.2.2). Source: Purified gamma-glutamyl transpeptidases from tomato exhibit high affinity for glutathione and glutathione S-conjugates (PMID 10759537).
  forward direction; tissue pericarp; rate law Michaelis-Menten; pH 8, 30 °C; concentration(1-Aminocyclopropane-1-carboxylate) 0.005 M, Km(Reduced glutathione) 0.00011 M, concentration(Reduced glutathione) 0 to 0.002 M
  forward direction; tissue pericarp; rate law Michaelis-Menten; pH 8, 30 °C; concentration(Reduced glutathione) 0 to 0.002 M, concentration(1-Aminocyclopropane-1-carboxylate) 0.005 M, Km(Reduced glutathione) 9e-05 M
  forward direction; tissue pericarp; rate law Biphasic; pH 8, 30 °C; concentration(1-Aminocyclopropane-1-carboxylate) 0 to 0.005 M, Km(1-Aminocyclopropane-1-carboxylate) 0.0031 M, Km(1-Aminocyclopropane-1-carboxylate) 0.00013 M, concentration(Reduced glutathione) 0.002 M
  forward direction; tissue pericarp; rate law Biphasic; pH 8, 30 °C; Km(1-Aminocyclopropane-1-carboxylate) 0.00021 M, concentration(1-Aminocyclopropane-1-carboxylate) 0 to 0.005 M, Km(1-Aminocyclopropane-1-carboxylate) 0.002 M, concentration(Reduced glutathione) 0.002 M

Reaction: Reduced glutathione + 1-Aminocyclopropane-1-carboxylate <-> L-Cysteinylglycine + 1-(gamma-Glutamyl)cyclopropane-1-carboxylic acid (SABIO-RK)